PLEKHG7 (Homo sapiens): relations recorded in Comparative Toxicogenomics Database

PLEKHG7 is affected by FR900359 [PMID 37730182]; N(alpha)-methyl-L-tryptophan [PMID 31054353]; N-Nitrosopyrrolidine [PMID 32234424]; benzo[a]pyrene [PMID 27901495, 32234424]; rotenone [PMID 29955902]; silicon dioxide [PMID 34973136]; sunitinib [PMID 31533062]; tebuconazole [PMID 30458266]; zoledronic acid [PMID 24714768].